SynGO synapse annotation of Hcn1
Organism: Mus musculus
Type: Gene Ontology causal activity model
Rationale: Fig.3: - "Immunoparticles for HCN1 along the extrasynaptic plasma membrane (e.g. arrows) of dendritic spines (s) and shafts (Den) establishing synapses with excitatory terminals" - "Pre-synaptic HCN1 subunits in excitatory terminals were mainly located in the active zone (b)" literal: "To determine if HCN1 subunits are located on EC synaptic terminals, we carried out electron microscopy studies using a pre-embedding immunogold method (see Methods). We counted 2752 particles in the medial EC from sections obtained from 3 wildtype mice. 72.2 ± 0.8% of HCN1 immunogold particles were observed along the extra-synaptic plasma membrane of dendritic shafts and spines (Fig 3a, e), confirming that HCN channels are largely present in EC dendrites. Interestingly, 27.8 ± 1.0% of immunogold particles were located at pre-synaptic sites (Fig 3b, e).". Experimental description: - "We found that HCN1 subunits are also localized to the active zone of mature asymmetric synaptic terminals targeting mouse entorhinal cortical layer III pyramidal neurons"

Annotated activities:
1. activity of Hcn1 [electron microscopy, immunodetection assay: PMID 21358644]
   occurs in: postsynaptic membrane (part of neocortex) [PMID 21358644]

Gene products: Hcn1